Organism: Fructilactobacillus sanfranciscensis (strain ATCC 27651 / DSM 20451 / JCM 5668 / CCUG 30143 / KCTC 3205 / NCIMB 702811 / NRRL B-3934 / L-12) (Lactobacillus sanfranciscensis)

Sub-pathway: D-ribose 5-phosphate from D-ribulose 5-phosphate (non-oxidative stage)
Step 1 of 1: Bifunctional ribokinase/ribose-5-phosphate isomerase A, gene rbsK/rbiA, UniProt P83534, EC 2.7.1.15, 5.3.1.6
  D-ribose + ATP = D-ribose 5-phosphate + ADP + H(+) [RHEA:13697]
  aldehydo-D-ribose 5-phosphate = D-ribulose 5-phosphate [RHEA:14657]
  Cofactors: Mg(2+)
  Regulation: Activated by a monovalent cation that binds near, but not in, the active site. The most likely occupant of the site in vivo is potassium. Also activated by ammonium ion. Ion binding induces a conformational change that may alter substrate affinity.
  Location: Cytoplasm
  Evidence for the pathway: by similarity

Pathway: pentose phosphate pathway (carbohydrate degradation) in Fructilactobacillus sanfranciscensis (strain ATCC 27651 / DSM 20451 / JCM 5668 / CCUG 30143 / KCTC 3205 / NCIMB 702811 / NRRL B-3934 / L-12) (Lactobacillus sanfranciscensis).
